A compound

Reactions:
  R + Se-Adenosylselenomethionine <=> CH3-R + Se-Adenosyl-L-selenohomocysteine (R04939, EC 2.1.1.-)
  1-Phenanthrol + CH3-R <=> 1-Methoxyphenanthrene + R (R05657, EC 2.1.1.-)
  1-Hydroxy-6-methoxypyrene + CH3-R <=> 1,6-Dimethoxypyrene + R (R09180, EC 2.1.1.-)

This compound is R.
KEGG compound C05693
Also called: Methyl group acceptor

Comment:
  Generic compound in reaction hierarchy

Cross-references:
  PubChem: 8000
  ChEBI: 8735
